Aniline (cpd00245) in ModelSEED biochemistry

formula C6H7N, charge 0, mass 93.0; SMILES Nc1ccccc1; InChIKey PAYRUJLWNCNPSJ-UHFFFAOYSA-N

Synonyms: Anilin; Arylamine; Benzenamine; Phenylamine; aminobenzene; aminophen; benzenamine; benzeneamine

KEGG C00292; MetaCyc ANILINE; ChEBI 17296

Formed in:
- H+ + Anthranilate => CO2 + Aniline (rxn00731, EC 4.1.1.24)
- H+ + ABEE => CO2 + Aniline (rxn01356, EC 4.1.1.24)
- Adenosine 3-5-bisphosphate + H+ + Benzenamine sulfate => 3-phosphoadenylylsulfate + Aniline (rxn01357, EC 2.8.2.3)
- H2O + Anilide <=> Carboxylic acid + Aniline (rxn06058, EC 3.5.1.13)
- H2O + ANILIDE <=> Aniline + Carboxylates (rxn19184, EC 3.5.1.13)
- NADH + O2 + H+ + Diphenylamine => NAD + Catechol + Aniline (rxn21893)
- Aniline [inside] <=> Aniline [outside] (rxn32360)
- DEA => Aniline (rxn44462)
- H2O + N-glutamylanilide <=> L-Glutamate + H+ + Aniline (rxn45054)
- H2O + an anilide <=> Aniline + a carboxylate (rxn49339)
- H2O + H+ + Fenuron => CO2 + Aniline + (CH3)2NH (rxn57112)
Consumed in:
- Acetyl-CoA + Aniline <=> CoA + N-Acetylarylamine (rxn01719, EC 2.3.1.5)
- UDP-glucose + Aniline <=> UDP + H+ + N-D-Glucosylarylamine (rxn01720, EC 2.4.1.71)
- NADP + Aniline + p-Amino-N,N-dimethylaniline <=> NADPH + 3 H+ + Methyl yellow (rxn03977, EC 1.7.1.6)
- O2 + 3 H+ + Aniline => NH3 + Catechol (rxn07514, EC 1.14.-.-)
- 2 NADP + Aniline + p-Amino-N,N-dimethylaniline <=> 2 NADPH + 2 H+ + Methyl yellow (rxn14023, EC 1.7.1.6)
- Acetyl-CoA + Aniline <=> CoA + Acetanilide (rxn14131)
- NADH + O2 + Aniline => NAD + H+ + 4-Aminocatechol (rxn21894, EC 1.14.12.-)
- ATP + L-Glutamate + Aniline <=> ADP + Phosphate + N-glutamylanilide (rxn44195, EC 6.3.1.18)
- 2 NADP + Aniline + p-Amino-N,N-dimethylaniline <=> 2 NADPH + 2 H+ + 4-(dimethylamino)azobenzene (rxn49049)
- NADH + O2 + 2 H+ + Aniline => NAD + NH3 + Catechol (rxn58158)